Ligand: IFNK
Organism: Homo sapiens
Protein name: Interferon kappa

Receptors in cell-cell communication lists:
1. IFNAR1+IFNAR2: listed by CellChatDB (via LIANA), CellChatDB v2, CellPhoneDB v5, Cellinker (via LIANA), ICELLNET (via LIANA), ICELLNET v2, LIANA consensus, OmniPath ligrecextra; IFN-I signalling; secreted signaling; KEGG: hsa04060; Signaling by Interferon; ligand-receptor; Cytokine: type 2; PMID 9208871, 11514542
2. IFNAR1 (Interferon alpha/beta receptor 1): listed by CellCall (via LIANA), ConnectomeDB2025, Guide to Pharmacology (via LIANA), NicheNet v1, NicheNet v2, OmniPath ligrecextra, connectomeDB2020; secreted ligand; stimulation; PMID 22410872, 30171073, 17208301, 23331499
3. IFNAR2 (Interferon alpha/beta receptor 2): listed by CellCall (via LIANA), ConnectomeDB2025, Guide to Pharmacology (via LIANA), NicheNet v1, NicheNet v2, OmniPath ligrecextra, connectomeDB2020; secreted ligand; stimulation; PMID 22410872, 30171073, 17208301, 23331499
4. IFNA2+IFNAR1+IFNAR2: listed by CellPhoneDB (via LIANA), OmniPath ligrecextra